HSP90AB6P (Homo sapiens): relations recorded in Comparative Toxicogenomics Database

HSP90AB6P is affected by silver(1+) nitrate [PMID 22831968].